SRN2 (SGD:S000004109)
GO-CAM causal activity model. Organism: Saccharomyces cerevisiae S288C.

Annotated activities:
- SRN2 acts in protein targeting to membrane [PMID 11511343]
- SRN2 acts in ATP export [PMID 26585826]
- SRN2 acts in protein targeting to vacuole [PMID 11511343]
- SRN2 has protein binding; input STP22 [PMID 11511343]
- SRN2 has protein binding; input VPS20 [PMID 15086794]
Other statements:
- SRN2 (located in endosome) [PMID 11511343]
- SRN2 (located in nucleus) [PMID 26928762]
- SRN2 (part of ESCRT I complex) [PMID 16615894]